Organism: Homo sapiens
Type: transporter
Location: Membrane; Multi-pass membrane protein
Domains: DUF580 (PF04515)

Associated metabolites:
Choline

Gene Ontology:
Biological process: transmembrane transport; phosphatidylcholine biosynthetic process
Cellular component: integral to membrane; plasma membrane

References:
PMID 14702039, PMID 15489334, PMID 16710414, PMID 12975309, PMID 10677542

Protein: Choline transporter-like protein 3 (gene SLC44A3, UniProt Q8N4M1, HMDBP10796, locus 1p21.3); also called Solute carrier family 44 member 3